# ModE3 regulon

Organism: Bordetella petrii DSM 12804
Source: RegPrecise 3
Regulator type: Transcription factor
Size: 11 genes in 3 operons
Method: comparative genomics reconstruction; positions are relative to the first gene's start codon

Regulated operons:
- tupA-tupC-tupB. Site: CTATGCAAAGTTATTCATAT at -74 (score 6.1). Genes: tupA (Bpet4655): Tungstate ABC-type transporter, permease protein; tupC (Bpet4654): Tungstate ABC-type transporter, ATP-binding protein; tupB (Bpet4653): Tungstate ABC-type transporter, substrate-binding protein.
- modE3. Site: ATATGAATAACTTTGCATAG at -67 (score 6.1). Genes: modE3 (Bpet4656): Molybdate-responsive transcriptional regulator ModE.
- fdoX-fdoG-fdoH-fdoY-fdoI-fdoZ-fdhD. Site: GTATGCAAAGCATTTCATAT at -2 (score 6.2). Genes: fdoX (Bpet4663): Putative subunit of formate dehydrogenase; fdoG (Bpet4662): Formate dehydrogenase-O, major subunit (EC 1.2.1.2); fdoH (Bpet4661): Formate dehydrogenase-O, iron-sulfur subunit (EC 1.2.1.2); fdoY (Bpet4660): Putative subunit of formate dehydrogenase; fdoI (Bpet4659): Formate dehydrogenase-O, gamma subunit (EC 1.2.1.2); fdoZ (Bpet4658): Putative subunit of formate dehydrogenase; fdhD (Bpet4657): Formate dehydrogenase chain D (EC 1.2.1.2).

Biological process: Tungsten homeostasis
Effector: Tungsten
Regulator family: ModE
Regulator locus tag: Bpet4656
Regulog: ModE3 - Alcaligenaceae
